Full-Length Transcriptome Sequencing Combined with RNA-Seq to Analyze Genes Related to Terpenoid Biosynthesis in Cinnamomum burmannii
Full-Length Transcriptome Sequencing Combined with RNA-Seq to Analyze Genes Related to Terpenoid Biosynthesis in Cinnamomum burmannii. Siyuan Guo, et al. Curr Issues Mol Biol. 2022 Sep;44(9):4197-4215. PMC9497596, F7

Expression of differentially expressed genes in the synthesis pathway of terpenoids in two chemical types of C. burmannii.

Possible Homo sapiens genes, matched automatically to the figure's text: MVK, KLHL27, ME2
